BACE2 (beta-site APP-cleaving enzyme 2)
Signalling relations curated in SPIKE. Organism: Homo sapiens.

Downstream: BACE2 activates (+) APP by proteolytic processing [Morris 2010, PMID 20418918]